C. elegans otpl-6
GO-CAM causal activity model. Organism: Caenorhabditis elegans.
Gene products: otpl-6

Activities:
1. proton channel activity, enabled by otpl-6 [sequence similarity: PMID 29371428]
   occurs in: plasma membrane [PMID 29371428]
   part of: proton transmembrane transport [PMID 29371428]